Pathway figure: Pyridinium-type fullerene derivative suppresses primary effusion lymphoma cell viability via the downregulation of the Wnt signaling pathway through the destabilization of Beta-catenin
Paper: A pyridinium-type fullerene derivative suppresses primary effusion lymphoma cell viability via the downregulation of the Wnt signaling pathway through the destabilization of β-catenin. Ayano Kadota, et al. Oncol Rep. 2022 Mar;47(3):46. PMC8771160, F8
Automatic matches of the figure's words to Homo sapiens gene names (unchecked): GSK3B, APC, TCF4, CCND1, MYC, JUN

Caption: Model of derivative #5-mediated downregulation of Wnt/β-catenin signaling. Under normal conditions or in the absence of Wnt ligand, Wnt/β-catenin signaling is downregulated, as β-catenin is degraded in the following sequential fashion: i) The phosphorylation of β-catenin at Ser33/Ser37/Thr41 by GSK-3β induces the formation of a complex containing β-catenin, Axin and APC; ii) the polyubiquitination of the phosphorylated β-catenin by E3 ubiquitin ligase; and iii) the degradation of polyubiquitinated β-catenin by the 26S proteasome. In the presence of Wnt ligand, β-catenin is stabilized by Dvl- and LRP-mediated disassociation of a complex containing GSK-3β, Axin and APC. In KSHV-infected cells, KSHV LANA interacts with GSK-3β in the nucleus, leading to β-catenin stabilization and subsequent activation of Wnt/β-catenin signaling. Derivative #5 induces the phosphorylation-dependent destabilization of β-catenin, leading to downregulation of Wnt/β-catenin signaling. APC, adenomatous polyposis coli; CK1, casein kinase 1; β-cat, β-catenin; circled P, phospho; Dvl, Dishevelled; FRAT, frequently rearranged in advanced T-cell lymphomas; GSK3, glycogen synthase kinase-3β; LANA, latency-associated nuclear antigen; circled Ub, ubiquitin; LRP, low-density lipoprotein receptor-related protein and TCF4, T-cell factor and lymphoid enhancer factor.
